References for The Endosomal Sorting Complexes Required for Transport III (ESCRT-III) Family (TC 3.A.31)

Adell, M.A., G.F. Vogel, M. Pakdel, M. Müller, H. Lindner, M.W. Hess, and D. Teis. (2014). Coordinated binding of Vps4 to ESCRT-III drives membrane neck constriction during MVB vesicle formation. J. Cell Biol. 205: 33-49.
Amerik, A.Y., J. Nowak, S. Swaminathan, and M. Hochstrasser. (2000). The Doa4 deubiquitinating enzyme is functionally linked to the vacuolar protein-sorting and endocytic pathways. Mol. Biol. Cell 11: 3365-3380.
Babst, M. (2011). MVB vesicle formation: ESCRT-dependent, ESCRT-independent and everything in between. Curr. Opin. Cell Biol. 23: 452-457.
Babst, M., D.J. Katzmann, E.J. Estepa-Sabal, T. Meerloo, and S.D. Emr. (2002). Escrt-III: an endosome-associated heterooligomeric protein complex required for mvb sorting. Dev Cell 3: 271-282.
Baeumers, M., K. Ruhnau, T. Breuer, H. Pannen, B. Goerlich, A. Kniebel, S. Haensch, S. Weidtkamp-Peters, L. Schmitt, and T. Klein. (2020). Lethal (2) giant discs (Lgd)/CC2D1 is required for the full activity of the ESCRT machinery. BMC Biol 18: 200.
Barbosa, N.S., J.O. Concha, L.L.P. daSilva, C.M. Crump, and S.C. Graham. (2023). Oropouche Virus Glycoprotein Topology and Cellular Requirements for Glycoprotein Secretion. J. Virol. 97: e0133122.
Buchkovich, N.J., W.M. Henne, S. Tang, and S.D. Emr. (2013). Essential N-terminal insertion motif anchors the ESCRT-III filament during MVB vesicle formation. Dev Cell 27: 201-214.
Buysse, D., A.K. Pfitzner, M. West, A. Roux, and G. Odorizzi. (2020). The ubiquitin hydrolase Doa4 directly binds Snf7 to inhibit recruitment of ESCRT-III remodeling factors in. J Cell Sci 133:.
Buysse, D., M. West, M. Leih, and G. Odorizzi. (2022). Bro1 binds the Vps20 subunit of ESCRT-III and promotes ESCRT-III regulation by Doa4. Traffic 23: 109-119.
Chiaruttini, N., L. Redondo-Morata, A. Colom, F. Humbert, M. Lenz, S. Scheuring, and A. Roux. (2015). Relaxation of Loaded ESCRT-III Spiral Springs Drives Membrane Deformation. Cell 163: 866-879.
Coyne, A.N. and J.D. Rothstein. (2021). The ESCRT-III protein VPS4, but not CHMP4B or CHMP2B, is pathologically increased in familial and sporadic ALS neuronal nuclei. Acta Neuropathol Commun 9: 127.
Diehn, T.A., M.D. Bienert, B. Pommerrenig, Z. Liu, C. Spitzer, N. Bernhardt, J. Fuge, A. Bieber, N. Richet, F. Chaumont, and G.P. Bienert. (2019). Boron demanding tissues of Brassica napus express specific sets of functional Nodulin26-like Intrinsic Proteins and BOR1 transporters. Plant J. [Epub: Ahead of Print]
Guizetti, J., L. Schermelleh, J. Mäntler, S. Maar, I. Poser, H. Leonhardt, T. Müller-Reichert, and D.W. Gerlich. (2011). Cortical constriction during abscission involves helices of ESCRT-III-dependent filaments. Science 331: 1616-1620.
Hakala, M. and A. Roux. (2023). Flattening out: A new ESCRT structure in cell adhesions. J. Cell Biol. 222:.
Hanson, P.I., R. Roth, Y. Lin, and J.E. Heuser. (2008). Plasma membrane deformation by circular arrays of ESCRT-III protein filaments. J. Cell Biol. 180: 389-402.
Hirota, Y., M. Hayashi, Y. Miyauchi, Y. Ishii, Y. Tanaka, and K. Fujimoto. (2021). LAPTM4α is targeted from the Golgi to late endosomes/lysosomes in a manner dependent on the E3 ubiquitin ligase Nedd4-1 and ESCRT proteins. Biochem. Biophys. Res. Commun. 556: 9-15. [Epub: Ahead of Print]
Hoban, K., S.Y. Lux, J. Poprawski, Y. Zhang, J. Shepherdson, P.G. Castiñeira, S. Pesari, T. Yao, D.C. Prosser, C. Norris, and B. Wendland. (2020). ESCRT-dependent protein sorting is required for the viability of yeast clathrin-mediated endocytosis mutants. Traffic. [Epub: Ahead of Print]
Hoffman, H.K., M.V. Fernandez, N.S. Groves, E.O. Freed, and S.B. van Engelenburg. (2019). Genomic tagging of endogenous human ESCRT-I complex preserves ESCRT-mediated membrane-remodeling functions. J. Biol. Chem. 294: 16266-16281.
Ibl, V. (2019). ESCRTing in cereals: still a long way to go. Sci China Life Sci 62: 1144-1152.
Katoh, K., H. Shibata, H. Suzuki, A. Nara, K. Ishidoh, E. Kominami, T. Yoshimori, and M. Maki. (2003). The ALG-2-interacting protein Alix associates with CHMP4b, a human homologue of yeast Snf7 that is involved in multivesicular body sorting. J. Biol. Chem. 278: 39104-39113.
Kazan, J.M., G. Desrochers, C.E. Martin, H. Jeong, D. Kharitidi, P.M. Apaja, A. Roldan, N. St Denis, A.C. Gingras, G.L. Lukacs, and A. Pause. (2021). Endofin is required for HD-PTP and ESCRT-0 interdependent endosomal sorting of ubiquitinated transmembrane cargoes. iScience 24: 103274.
Kim, J., S. Sitaraman, A. Hierro, B.M. Beach, G. Odorizzi, and J.H. Hurley. (2005). Structural basis for endosomal targeting by the Bro1 domain. Dev Cell 8: 937-947.
Lindås, A.C., E.A. Karlsson, M.T. Lindgren, T.J. Ettema, and R. Bernander. (2008). A unique cell division machinery in the Archaea. Proc. Natl. Acad. Sci. USA 105: 18942-18946.
Pieper, G.H., S. Sprenger, D. Teis, and S. Oliferenko. (2020). ESCRT-III/Vps4 Controls Heterochromatin-Nuclear Envelope Attachments. Dev Cell 53: 27-41.e6.
Rivera-Cuevas, Y., J. Mayoral, M. Di Cristina, A.E. Lawrence, E.B. Olafsson, R.K. Patel, D. Thornhill, B.S. Waldman, A. Ono, J.Z. Sexton, S. Lourido, L.M. Weiss, and V.B. Carruthers. (2021). Toxoplasma gondii exploits the host ESCRT machinery for parasite uptake of host cytosolic proteins. PLoS Pathog 17: e1010138.
Samson, R.Y., T. Obita, B. Hodgson, M.K. Shaw, P.L. Chong, R.L. Williams, and S.D. Bell. (2011). Molecular and structural basis of ESCRT-III recruitment to membranes during archaeal cell division. Mol. Cell 41: 186-196.
Schöneberg, J., M.R. Pavlin, S. Yan, M. Righini, I.H. Lee, L.A. Carlson, A.H. Bahrami, D.H. Goldman, X. Ren, G. Hummer, C. Bustamante, and J.H. Hurley. (2018). ATP-dependent force generation and membrane scission by ESCRT-III and Vps4. Science 362: 1423-1428.
Shiri, A., H. Jafari Khamirani, N. Kamal, J. Manoochehri, M. Dianatpour, S.M.B. Tabei, and S.A. Dastgheib. (2023). Novel insight into the phenotype of microcephaly 19 in the patient with missense COPB2 mutation. Eur J Med Genet 66: 104846.
Stempels, F.C., M. Jiang, H.M. Warner, M.L. Moser, M.H. Janssens, S. Maassen, I.H. Nelen, R. de Boer, W.F. Jiemy, D. Knight, J. Selley, R. O''Cualain, M.V. Baranov, T.C.Q. Burgers, R. Sansevrino, D. Milovanovic, P. Heeringa, M.C. Jones, R. Vlijm, M. Ter Beest, and G. van den Bogaart. (2023). Giant worm-shaped ESCRT scaffolds surround actin-independent integrin clusters. J. Cell Biol. 222:.
Tang, S., W.M. Henne, P.P. Borbat, N.J. Buchkovich, J.H. Freed, Y. Mao, J.C. Fromme, and S.D. Emr. (2015). Structural basis for activation, assembly and membrane binding of ESCRT-III Snf7 filaments. Elife 4:.
Tarrason Risa, G., F. Hurtig, S. Bray, A.E. Hafner, L. Harker-Kirschneck, P. Faull, C. Davis, D. Papatziamou, D.R. Mutavchiev, C. Fan, L. Meneguello, A. Arashiro Pulschen, G. Dey, S. Culley, M. Kilkenny, D.P. Souza, L. Pellegrini, R.A.M. de Bruin, R. Henriques, A.P. Snijders, A. Šarić, A.C. Lindås, N.P. Robinson, and B. Baum. (2020). The proteasome controls ESCRT-III-mediated cell division in an archaeon. Science 369:.
von Appen, A., D. LaJoie, I.E. Johnson, M.J. Trnka, S.M. Pick, A.L. Burlingame, K.S. Ullman, and A. Frost. (2020). LEM2 phase separation promotes ESCRT-mediated nuclear envelope reformation. Nature 582: 115-118.
Webster, B.M., P. Colombi, J. Jäger, and C.P. Lusk. (2014). Surveillance of nuclear pore complex assembly by ESCRT-III/Vps4. Cell 159: 388-401.
Yang, N. and A.J. Driessen. (2014). Deletion of cdvB paralogous genes of Sulfolobus acidocaldarius impairs cell division. Extremophiles 18: 331-339.
Zhang, W., X. Yang, L. Chen, Y.Y. Liu, V. Venkatarangan, L. Reist, P. Hanson, H. Xu, Y. Wang, and M. Li. (2021). A conserved ubiquitin- and ESCRT-dependent pathway internalizes human lysosomal membrane proteins for degradation. PLoS Biol 19: e3001361.
Zhou, Y., T.M. Bennett, T.W. White, and A. Shiels. (2023). Charged multivesicular body protein 4b forms complexes with gap junction proteins during lens fiber cell differentiation. FASEB J. 37: e22801.